Pathway figure: Overlay of significant canonical pathway and the connectivity in the molecular mechanism of cancer, with the eight genes in IPA canonical pathway and with the genes in Network (I) that differentially altered in PCB exposure
Paper: Differential gene expression and a functional analysis of PCB-exposed children: Understanding disease and disorder development. Sisir K Dutta, et al. Environ Int. ;40:143-154. PMC3247643, Figure 6
Automatic matches of the figure's words to Homo sapiens gene names (unchecked): CP, TNFRSF12A, UNK, TAGLN, E2F5, HEXB, KRAS, BCL2L11, BCL2, TGFB1, RAD23B, SAA1, IGFBP5, ITGA5, MGAT3, CCND2, CD46, ITGB1, LAMC2, IL23A, CD36, PSMA2, ATP1B1, PON1, LDLR

Caption: The overlay of significant canonical pathway and the connectivity in the molecular mechanism of cancer, with the eight genes in IPA canonical pathway and with the genes in Network (I) that differentially altered in PCB exposure. Solid interconnecting lines shows the genes that are directly connected and the dotted lines signify indirect connection between the genes with the gene regulation and functions attributed by their shape and denoted.
